Pathway figure: Cross-Talk between the Cytoplasmic RIG-I and STING Sensing Pathways
Paper: Cross-Talk between the Cytoplasmic RIG-I and STING Sensing Pathways. Alessandra Zevini, et al. Trends Immunol. ;38(3):194-205. PMC5329138, F2
Candidate Homo sapiens genes, from OCR of the figure and alias matching: IFNAR1, IFNAR2, MAVS, TRAF6, TRAF3

Caption: In cells infected by JEV, SeV or treated with 5’pppRNA, RIG-I signaling is strongly activated; through the NF-κB and IRF3 cascades this pathway induces the production of IFNα/β and proinflammatory cytokines such as TNFα through an autocrine/paracrine manner that synergistically upregulates STING expression. By a positive feedback mechanism, induction of STING contributes to a sustained inflammatory response that protects treated cells from infection, including DNA virus infection. Abbreviations used: JEV, Japanese encephalitis virus; SeV, Sendai virus; VSV, vesicular stomatitis virus; HCV hepatitis C virus; 5’pppRNA, 5’-triphosphorylated RNA; TRAF, TNF receptor associated factor; MAVS, mitochondrial antiviral-signaling protein; RIG-I, Retinoic acid inducible gene-I; NF-κB, nuclear factor kappa-light-chain-enhancer of activated B cells; IκB, inhibitor of kappa B; IKK, IκB kinase; IRF, interferon regulatory factor; IFNα/β, Interferon α/β; IFNAR: IFNα receptor; JAK, Janus kinase; TYK: tyrosine kinase; STAT, signal transducer and activator of transcription; ISGF3, IFN-stimulated gene factor 3; STING, stimulator of interferon genes; HSV-1, Herpes simplex virus type 1.
